CCNH (cyclin H)
Homo sapiens, PhosphoSitePlus regulatory sites

Protein type: Cell cycle regulation
UniProt: P51946

Modified sites with a known effect (2):
- S5 phosphorylation: ___MYHNsSQKRHWT | function: activity, inhibited | process: transcription, altered; cell growth, altered | PMID 10993082
- S304 phosphorylation: YEDDDYVsKKSKHEE | process: transcription, altered; cell growth, altered | PMID 10993082
